# CUL4A
Organism: Homo sapiens
Modification: polyubiquitination
Protein name: Cullin-4A

Substrates and sites (the sources may list a subunit or partner of the modifying enzyme):
OPTN: Lys501 [SIGNOR; PMID 32014991]